Pathway figure: Identification of Genetic Variations in the NAD-Related Pathways for Patients with Major Depressive Disorder: A Case-Control Study in Taiwan
Paper: Identification of Genetic Variations in the NAD-Related Pathways for Patients with Major Depressive Disorder: A Case-Control Study in Taiwan. Daniel Tzu-Li Chen, et al. J Clin Med. 2022 Jul;11(13):3622. PMC9267440, F1
Automatic matches of the figure's words to Homo sapiens gene names (unchecked): ACMSD, ALDH8A1, AFMID, KMO, KYNU, HAAO, QPRT, NAPRT, NRK, NAMPT
Automatic matches of the figure's words to Mus musculus gene names (unchecked): Acmsd, Aldh8a1, Afmid, Kmo, Kynu, Haao, Qprt, Naprt, Nrk, Nampt

Caption: Brief summary of NAD+ biosynthesis pathways. NAD+ biosynthesis includes the de novo pathway (starts from dietary tryptophan) and nicotinate metabolism (Preiss-Handler pathway in blue and Salvage pathway in green, starts from niacin). Niacin includes nicotinamide, nicotinic acid, and nicotinamide riboside. Dietary tryptophan can be converted to either NAD+ or acetyl-CoA via the kynurenine metabolic pathway in mammals. ACMSD is the key enzyme that can moderate NAD+ homeostasis. Abbreviations: ACMSD, ACMS decarboxylase; AFMID, N-formylkynurenine formamidase; ALDH8A1, 2-aminomuconic semialdehyde dehydrogenase; CoA, coenzyme A; HAAO, 3-hydroxyanthranilate 3,4-dioxygenase; IDO, indoleamine 2,3-dioxygenase; KMO, kynurenine 3-monooxygenase; KYNU, kynureninase; NAD+, nicotinamide adenine dinucleotide; NAMPT, nicotinamide phosphoribosyltransferase; NAPRT, nicotinic acid phosphoribosyltransferase; NMNAT, nicotinamide mononucleotide adenylyltransferase; NRK, nicotinamide riboside kinase; QPRT, quinolinate phosphoribosyl transferase; TCA cycle, tricarboxylic acid cycle; TDO, tryptophan 2,3-dioxygenase.
